Reaction: Hydroxybupropion (MNXM18601) + an oxidized flavin (MNXM729100) + H2O (WATER) = a reduced flavin (MNXM728238) + O2 (MNXM735438) + bupropion (MNXM97214)
Not balanced or not checked.

The same reaction in each source database:
- MetaCyc: bupropion + a reduced [NADPH-hemoprotein reductase] + dioxygen => hydroxybupropion + an oxidized [NADPH-hemoprotein reductase] + H2O

Names: unspecific monooxygenase
EC numbers: 1.14.14.1 (unspecific monooxygenase)
Source identifiers: MetaCyc RXN66-181
MetaNetX MNXR123693
